SHLD2 (Homo sapiens): relations recorded in Comparative Toxicogenomics Database
Gene-to-gene relations here were derived automatically, often by joining two papers through a shared chemical. They need not mean that one gene acts on the other.

SHLD2 has its expression controlled by INS [PMID 28628672].
SHLD2 is affected by (-)-epigallocatechin 3-gallate [PMID 22079256]; 3-isobutyl-1-methyl-7H-xanthine [PMID 28628672]; N(alpha)-methyl-L-tryptophan [PMID 31054353]; aflatoxin B1 [PMID 27153756]; aflatoxin M1 [PMID 30928695]; all-trans-retinoic acid [PMID 33167477]; aristolochic acid A [PMID 33212167]; benzo[a]pyrene [PMID 32234424]; benzo[a]pyrene diol epoxide I [PMID 19150397, 20382639]; bisphenol F [PMID 28628672]; copper(II) sulfate [PMID 19549813]; dexamethasone [PMID 28628672]; dicrotophos [PMID 28302478]; diuron [PMID 35967413]; doxorubicin [PMID 29803840]; formaldehyde [PMID 20655997]; indometacin [PMID 28628672]; paracetamol [PMID 22230336]; potassium chromate [PMID 22079256]; testosterone [PMID 33359661]; ursodeoxycholic acid [PMID 18422935]; valproic acid [PMID 23179753, 24535564, 29154799].